NUDT21 (Homo sapiens): relations recorded in Comparative Toxicogenomics Database
Gene-to-gene relations here were derived automatically, often by joining two papers through a shared chemical. They need not mean that one gene acts on the other.

NUDT21 has its expression controlled by NAT10 [PMID 35877022]; NOG [PMID 27188386].
NUDT21 has its state changed by AQP7 [PMID 11972053, 32406909]; AQP9 [PMID 11972053, 19341753, 32406909]; AS3MT [PMID 28537708, 32406909]; CTSL [PMID 23968587, 32406909]; GSTO1 [PMID 16930657, 32406909]; PNP [PMID 12928150, 19248796, 32406909]; SLCO1B1 [PMID 16479312, 32406909].
NUDT21 is affected by 2,3,7,8-tetrachlorodibenzodioxine [PMID 21570461, 22574217]; 2,4,6-tribromophenol [PMID 31675489]; 3,3',5,5'-tetrabromobisphenol A [PMID 31675489]; Arsenic [PMID 35994080]; Bisphenol B [PMID 34186270]; Copper [PMID 20971185]; Lactic Acid [PMID 30851411]; N-methyl-4-phenylpyridinium [PMID 24806433]; Resveratrol [PMID 23557933]; all-trans-retinoic acid [PMID 15498508, 33167477]; aristolochic acid A [PMID 33212167]; arsenite(3-) [PMID 32406909]; benzo[a]pyrene [PMID 21632981]; benzo[a]pyrene diol epoxide I [PMID 26238291]; bisphenol A [PMID 21786754, 30903817, 34186270]; bisphenol F [PMID 34186270]; cadmium atom [PMID 35301059]; cisplatin [PMID 27594783]; coumestrol [PMID 19167446]; cyclosporin A [PMID 19770486, 25562108]; decabromodiphenyl ether [PMID 31675489]; dorsomorphin [PMID 27188386]; isotretinoin [PMID 20436886]; ivermectin [PMID 32959892]; methylmercury chloride [PMID 28001369].
NUDT21 is affected by paracetamol [PMID 21420995, 26497421]; piroxicam [PMID 21858171]; ribonucleotide; rotenone [PMID 33512557]; sodium arsenite [PMID 30528433]; tamibarotene [PMID 15498508]; tert-butyl hydroperoxide [PMID 15336504]; trichostatin A [PMID 27188386]; troglitazone [PMID 19140230, 28973697]; valproic acid [PMID 23179753, 25979313, 29154799, 29501571].
NUDT21 is in a complex with G3BP1.